# hypothetical protein (PA0468)

Organism: Pseudomonas aeruginosa PAO1
Location: Unknown
General function: antibiotic catabolic process, response to antibiotic
Specific function: magnesium ion binding, carbon-oxygen lyase activity

## Gene Ontology
Function: magnesium ion binding; carbon-oxygen lyase activity
Process: antibiotic catabolic process; response to antibiotic